ARG80 regulon
Saccharomyces cerevisiae S288C, Gene Ontology annotations (SGD)

Regulator gene: S000004645, Arg80p

Activated targets (1):
- CAR1 (S000006032), arginase: target of positive regulation of transcription by RNA polymerase II, mutant phenotype, PMID 8212891
